# Ffar3, free fatty acid receptor 3 (Rattus norvegicus)

Lipid-related gene in the LIPID MAPS Proteome Database (LMP013520). Gene ID 365228. UniProt B2GV46.

Synonyms: Gpr41;
Map Location: 1q21
Function: G protein-coupled receptor that is activated by a major product of dietary fiber digestion, the short chain fatty acids (SCFAs), and that plays a role in the regulation of whole-body energy homeostasis and in intestinal immunity. In omnivorous mammals, the short chain fatty acids acetate, propionate and butyrate are produced primarily by the gut microbiome that metabolizes dietary fibers. SCFAs serve as a source of energy but also act as signaling molecules. That G protein-coupled receptor is probably coupled to the pertussis toxin-sensitive, G(i/o)-alpha family of G proteins. Its activation results in the formation of inositol 1,4,5-trisphosphate, the mobilization of intracellular calcium, the phosphorylation of the MAPK3/ERK1 and MAPK1/ERK2 kinases and the inhibition of intracellular cAMP accumulation. Activated by SCFAs and by beta-hydroxybutyrate, a ketone body produced by the liver upon starvation, it inhibits N-type calcium channels and modulates the activity of sympathetic neurons through a signaling cascade involving the beta and gamma subunits of its coupled G protein, phospholipase C and MAP kinases (PubMed:24305827). Thereby, it may regulate energy expenditure through the control of the sympathetic nervous system that controls for instance heart rate. Upon activation by SCFAs accumulating in the intestine, it may also signal to the brain via neural circuits which in turn would regulate intestinal gluconeogenesis (PubMed:24412651). May also control the production of hormones involved in whole-body energy homeostasis. May for instance, regulate blood pressure through renin secretion. May also regulate secretion of the PYY peptide by enteroendocrine cells and control gut motility, intestinal transit rate, and the harvesting of energy from SCFAs produced by gut microbiota. May also indirectly regulate the production of LEP/Leptin, a hormone acting on the CNS to inhibit food intake, in response to the presence of short-chain fatty acids in the intestine. Finally, may also play a role in glucose homeostasis. Besides its role in energy homeostasis, may play a role in intestinal immunity. May mediate the activation of the inflammatory and immune response by SCFAs in the gut, regulating the rapid production of chemokines and cytokines by intestinal epithelial cells. {ECO:0000269 PubMed:12496283, ECO:0000269 PubMed:24305827, ECO:0000269 PubMed:24412651}.
Similarity: Belongs to the G-protein coupled receptor 1 family
Subcellular Location: Cell membrane ; Multi-pass membrane protein .
Tissue Specificity: Expressed in the sympathetic nervous system
Reactome pathways: Class A/1 (Rhodopsin-like receptors); Free fatty acid receptors; G alpha (q) signalling events; Gastrin-CREB signalling pathway via PKC and MAPK; GPCR downstream signaling; GPCR ligand binding; Signaling by GPCR; Signal Transduction
GO function: G-protein coupled receptor activity (IDA); lipid binding (IEA)
GO process: adenylate cyclase-inhibiting G-protein coupled receptor signaling pathway (ISS); cellular response to fatty acid (IDA); G-protein coupled receptor signaling pathway (IDA); inflammatory response (IEA); mucosal immune response (ISS); negative regulation of blood pressure (ISS); positive regulation of action potential (IEA); positive regulation of acute inflammatory response to non-antigenic stimulus (ISS); positive regulation of chemokine production (ISS); positive regulation of cytokine production involved in immune response (ISS); positive regulation of glucose import in response to insulin stimulus (ISS); regulation of heart rate by chemical signal (IEA); regulation of hormone biosynthetic process (ISS); regulation of norepinephrine secretion (ISS); regulation of peptide hormone secretion (ISS)
GO component: integral component of membrane (IEA); plasma membrane (ISS)
Domains: G protein-coupled receptor 40-related receptor; G protein-coupled receptor, rhodopsin-like; GPCR, rhodopsin-like, 7TM